lauric acid
Macaca fascicularis, Comparative Toxicogenomics Database, MeSH C030358

Interactions in context:
- UGT2B7 protein results in increased glucuronidation of lauric acid (PMID 16051554)
